MIBiG BGC0003054: talaronoid C, talaronoide

Organism: Aspergillus flavipes CNL-338 (NCBI taxon 41900)
Biosynthetic class: terpene, Diterpene (precursor DMAPP)
Locus: MW248390, positions 1-20599. Evidence linking the locus to the compound: Heterologous expression [doi:10.1021/acs.orglett.2c02904]
Annotation: completeness complete, quality high, entry pending.

Compounds
- talaronoid C: C20H32O3, 320.2351 Da; class Diterpenoid; SMILES CC1(C)C=C2C/C=C(CO)\[C@@]3([H])[C@@]([C@@H](C)[C@H](O)[C@@H]3O)([H])C[C@@]2(C)CC1; bioactivity: neuroprotective at 31.51 micromolar; structure evidence: NMR [doi:10.1039/d0qo00960a]; Mass spectrometry [doi:10.1039/d0qo00960a]
- talaronoide: C20H32, 272.2500 Da; class Diterpenoid; SMILES CC1(C=C2C/C=C([C@]3([C@@]([H])(C[C@]2(CC1)C)[C@H](CC3)C)[H])/C)C; structure evidence: NMR [doi:10.1021/acs.orglett.2c02904]

Genes, in cluster order
- TndA (QVR97760.1): transporter. predicted role: transport
- tndB (QVR97761.1): cytochrome P450. predicted role: biosynthetic, additional; domains p450
- tndC (QVR97762.1): Terpene synthase. predicted role: biosynthetic; domains Terpene_synth_C
- tndD (QVR97763.1): transporter. predicted role: transport
- tndE (QVR97764.1): aldehyde reductase. predicted role: biosynthetic, additional
- tndF (QVR97765.1): alcohol dehydrogenase. predicted role: biosynthetic, additional; domain order PKS_ER

References: doi:10.1021/acs.orglett.2c02904, doi:10.1039/d0qo00960a